Pathway: polypeptide chain elongation
Organism: Dichelobacter nodosus (strain VCS1703A)

Class: Protein biosynthesis

Member: Elongation factor P, gene efp (DNO_1326), UniProt A5EX42
  Location: Cytoplasm
  Function: Involved in peptide bond synthesis. Alleviates ribosome stalling that occurs when 3 or more consecutive Pro residues or the sequence PPG is present in a protein, possibly by augmenting the peptidyl transferase activity of the ribosome. Modification of Lys-34 is required for alleviation.
  Evidence for the pathway: by sequence model
